Compound: Complement iC3b
KEGG compound C22535
Also called: Inactivated C3b; iC3b

## Properties
- Sequence: (A-1 chain) SNLDEDIIAE ENIVSRSEFP ESWLWNVEDL KEPPKNGIST KLMNIFLKDS ITTWEILAVS MSDKKGICVA DPFEVTVMQD FFIDLRLPYS VVRNEQVEIR AVLYNYRQNQ ELKVRVELLH NPAFCSLATT KRRHQQTVTI PPKSSLSVPY VIVPLKTGLQ EVEVKAAVYH HFISDGVRKS LKVVPEGIRM NKTVAVRTLD PERLGREGVQ KEDIPPADLS DQVPDTESET RILLQGTPVA QMTEDAVDAE RLKHLIVTPS GCGEQNMIGM TPTVIAVHYL DETEQWEKFG LEKRQGALEL IKKGYTQQLA FRQPSSAFAA FVKRAPSTWL TAYVVKVFSL AVNLIAIDSQ VLCGAVKWLI LEKQKPDGVF QEDAPVIHQE MIGGLRNNNE KDMALTAFVL ISLQEAKDIC EEQVNSLPGS ITKAGDFLEA NYMNLQRSYT VAIAGYALAQ MGRLKGPLLN KFLTTAKDKN RWEDPGKQLY NVEATSYALL ALLQLKDFDF VPPVVRWLNE QRYYGGGYGS TQATFMVFQA LAQYQKDAPD HQELNLDVSL QLPSR (A-2 chain) SEETKENEGF TVTAEGKGQG TLSVVTMYHA KAKDQLTCNK FDLKVTIKPA PETEKRPQDA KNTMILEICT RYRGDQDATM SILDISMMTG FAPDTDDLKQ LANGVDRYIS KYELDKAFSD RNTLIIYLDK VSHSEDDCLA FKVHQYFNVE LIQPGAVKVY AYYNLEESCT RFYHPEKEDG KLNKLCRDEL CRCAEENCFI QKSDDKVTLE ERLDKACEPG VDYVYKTRLV KVQLSNDFDE YIMAIEQTIK SGSDEVQVGQ QRTFISPIKC REALKLEEKK HYLMWGLSSD FWGEKPNLSY IIGKDTWVEH WPEEDECQDE ENQKQCQDLG AFTESMVVFG CPN (B chain) SPMYSIITPN ILRLESEETM VLEAHDAQGD VPVTVTVHDF PGKKLVLSSE KTVLTPATNH MGNVTFTIPA NREFKSEKGR NKFVTVQATF GTQVVEKVVL VSLQSGYLFI QTDKTIYTPG STVLYRIFTV NHKLLPVGRT VMVNIENPEG IPVKQDSLSS QNQLGVLPLS WDIPELVNMG QWKIRAYYEN SPQQVFSTEF EVKEYVLPSF EVIVEPTEKF YYIYNEKGLE VTITARFLYG KKVEGTAFVI FGIQDGEQRI SLPESLKRIP IEDGSGEVVL SRKVLLDGVQ NPRAEDLVGK SLYVSATVIL HSGSDMVQAE RSGIPIVTSP YQIHFTKTPK YFKPGMPFDL MVFVTNPDGS PAYRVPVAVQ GEDTVQSLTQ GDGVAKLSIN THPSQKPLSI TVRTKKQELS EAEQATRTMQ ALPYSTVGNS NNYLHLSVLR TELRPGETLN VNFLLRMDRA HEAKIRYYTY LIMNKGRLLK AGRQVREPGQ DLVVLPLSIT TDFIPSFRLV AYYTLIGASG QREVVADSVW VDVKDSCVGS LVVKSGQSED RQPVPGQQMT LKIEGDHGAR VVLVAVDKGV FVLNKKNKLT QSKIWDVVEK ADIGCTPGSG KDYAGVFSDA GLTFTSSSGQ QTAQRAELQC PQPAA (Disulfide bridge: A-1 125-A-2 193; A-1 68-B537)
- Type: Peptide
- Organism: Homo sapiens

## Pathways
- Complement and coagulation cascades (map04610)

## Networks
- Complement cascade (nt06513)

## Cross-references
- PubChem: 497619894
